# CTP:choline-phosphate cytidylyltransferase
KEGG reaction R01890

Equation:
CTP + Choline phosphate <=> Diphosphate + CDP-choline

Compounds:
- Diphosphate (C00013, H4P2O7)
- CTP (C00063, C9H16N3O14P3)
- CDP-choline (C00307, C14H26N4O11P2)
- Choline phosphate (C00588, C5H15NO4P)

Substrate-product pairs:
- CDP-choline / Choline phosphate (RC00002)

Pathways:
- Teichoic acid biosynthesis (map00552)
- Glycerophospholipid metabolism (map00564)
- Metabolic pathways (map01100)

Modules:
- Phosphatidylcholine (PC) biosynthesis, choline => PC (M00090)

Enzymes:
- choline-phosphate cytidylyltransferase (EC 2.7.7.15)

Orthologs:
- choline-phosphate cytidylyltransferase (PCYT1, K00968): human PCYT1A, PCYT1B; budding yeast PCT1; Arabidopsis CCT1, CCT2
- choline-phosphate cytidylyltransferase (licC, K25658)

Cross-references:
- RHEA: 19000
